Glycolysis in Bradyrhizobium sp. (strain BTAi1 / ATCC BAA-1182)

Class: Carbohydrate degradation

Sub-pathway: D-glyceraldehyde 3-phosphate from glycerone phosphate
Step 1 of 1: Triosephosphate isomerase, gene tpiA (BBta_4480), UniProt A5EK22, EC 5.3.1.1
  D-glyceraldehyde 3-phosphate = dihydroxyacetone phosphate [RHEA:18585]
  Location: Cytoplasm
  Function: Involved in the gluconeogenesis. Catalyzes stereospecifically the conversion of dihydroxyacetone phosphate (DHAP) to D-glyceraldehyde-3-phosphate (G3P).
  Evidence for the pathway: by sequence model

Sub-pathway: pyruvate from D-glyceraldehyde 3-phosphate
Step 3 of 5: 2,3-bisphosphoglycerate-dependent phosphoglycerate mutase, gene gpmA (BBta_0198), UniProt A5E8K1, EC 5.4.2.11
  (2R)-2-phosphoglycerate = (2R)-3-phosphoglycerate [RHEA:15901]
  Evidence for the pathway: by sequence model
Step 4 of 5: Enolase, gene eno (BBta_4471), UniProt A5EK13, EC 4.2.1.11
  (2R)-2-phosphoglycerate = phosphoenolpyruvate + H2O [RHEA:10164]
  Cofactors: Mg(2+)
  Location: Cytoplasm. Secreted. Cell surface
  Evidence for the pathway: by sequence model
